Diphenhydramine H1 Antihistamine Smooth Muscle Relaxation Action Pathway (SMP0174902)

Organism: Homo sapiens
Category: Metabolite Pathway / Drug Action

Description
Diphenhydramine is an H1-antihistamine. H1-antihistamines interfere with the agonist action of histamine at the H1 receptor and are administered to attenuate inflammatory process in order to treat conditions such as allergic rhinitis, allergic conjunctivitis, and urticaria. H1-antihistamines act on H1 receptors in T-cells to inhibit the immune response, in blood vessels to constrict dilated blood vessels, and in smooth muscles of lungs and intestines to relax those muscles. H1-antihistamines interfere with the agonist action of histamine at the H1 receptor and are administered to attenuate inflammatory process in order to treat conditions such as allergic rhinitis, allergic conjunctivitis, and urticaria. H1-antihistamines act on H1 receptors in T-cells to inhibit the immune response, in blood vessels to constrict dilated blood vessels, and in smooth muscles of lungs and intestines to relax those muscles. Allergies causes blood vessel dilation which causes swelling (edema) and fluid leakage. Diphenhydramine also inhibits the H1 histamine receptor on bronchiole smooth muscle myocytes. This normally activates the Gq signalling cascade which activates phospholipase C which catalyzes the production of Inositol 1,4,5-trisphosphate (IP3) and Diacylglycerol (DAG). Because of the inhibition, IP3 doesn't activate the release of calcium from the sarcoplasmic reticulum, and DAG doesn't activate the release of calcium into the cytosol of the endothelial cell. This causes a low concentration of calcium in the cytosol, and it, therefore, cannot bind to calmodulin.Calcium bound calmodulin is required for the activation of myosin light chain kinase. This prevents the phosphorylation of myosin light chain 3, causing an accumulation of myosin light chain 3. This causes muscle relaxation, opening up the bronchioles in the lungs, making breathing easier.

Proteins
Protein kinase C alpha type (PRKCA, P17252); Myosin light chain kinase, smooth muscle (MYLK, Q15746); Histamine H1 receptor (HRH1, P35367); Voltage-dependent P/Q-type calcium channel subunit alpha-1A (CACNA1A, O00555); Voltage-dependent L-type calcium channel subunit beta-1 (CACNB1, Q02641); Voltage-dependent calcium channel subunit alpha-2/delta-2 (CACNA2D2, Q9NY47); Inositol 1,4,5-trisphosphate receptor type 1 (ITPR1, Q14643); Myosin light chain 3 (MYL3, P08590); Calmodulin-1 (CALM1, P0DP23); Phospholipase; Calmodulin; Kinase

Genes in the diagram
GNAQ, PLCB1, PPP1CB

Compounds and other labels in the diagram
Calcium; diacylglycerol; Diphenhydramine; Histamine; Inhibition; Inositol 1,4,5-trisphosphate; Magnesium; Manganese; Phosphatidylinositol 4,5-bisphosphate; Protein

References
PMID 29126136, PMID 17139284, PMID 17016423, PMID 26499181, PMID 6385987, PMID 7925473, PMID 12508121, PMID 3417683, PMID 3357795, PMID 2789520, PMID 11118617, PMID 10760467, PMID 9628581, PMID 10198165, PMID 8575746